# PaoABC periplasmic aldehyde oxidoreductase
Organism: Escherichia coli K-12
Complex Portal accession: CPX-4281
Also called: yagTSR complex
Assembly: Heterotrimer

A periplasmic aldehyde oxidoreductase that oxidises aldehydes to the corresponding carboxylic acids. Preferentially detoxifies aromatic aldehydes, excluding purines. At high doses, aromatic aldehydes can act as antimicrobial agents.

Properties: The 135 kDa enzyme complex creates a set of redox centers involved in electron transfer and contains a transition metal molybdenum as a biologically active cofactor.

Gene Ontology: carboxylate reductase activity (GO:0047770); cellular detoxification of aldehyde (GO:0110095); oxidoreductase complex (GO:1990204); periplasmic space (GO:0042597)

Components:
- Fe2S2 iron-sulfur cluster (CHEBI:49601), 2 copies
- tetra-mu3-sulfido-tetrairon (CHEBI:49883)
- FAD(3-) (CHEBI:57692)
- Mo(VI)-molybdopterin cytosine dinucleotide(4-) (CHEBI:71308)
- paoA (Aldehyde oxidoreductase iron-sulfur-binding subunit PaoA, UniProt P77165), 1 copy
- paoB (Aldehyde oxidoreductase FAD-binding subunit PaoB, UniProt P77324), 1 copy
- paoC (Aldehyde oxidoreductase molybdenum-binding subunit PaoC, UniProt P77489), 1 copy

EC: 1.2.99.6
Rhea reactions: RHEA:56856
PDB structures: 5G5G, 5G5H
Evidence: physical interaction evidence used in manual assertion (ECO:0000353); intact:EBI-21427148
References: PMID 23201473, PMID 27622978